Reaction class: C1y-C8x:O2x-*:C1z+C2y-C8y+C8y; C1z-C8y:O2x-*:C1y+C2y+N1x-C8x+C8y+N4x
KEGG reaction class RC03395 (atom-type changes at the reaction centre, the different atoms and the matched atoms)

## Substrate-product pairs
- Pheophorbide a / Epoxypheophorbide a

## Reactions
- Pheophorbide a + 2 Reduced ferredoxin + 2 H+ + Oxygen <=> Epoxypheophorbide a + 2 Oxidized ferredoxin + H2O (R11227)
